MNXR185294: reaction in the MetaNetX namespace

Reaction: diphosphate (MNXM11) + preDMB A (MNXM1368245) + AMP (MNXM728294) + ACP (MNXM740696) = a 10-methyl-3-oxo-4,6,8-dodecatrienoyl-[acp] (MNXM147684) + ATP (MNXM3) + L-tyrosine (MNXM76)
Not balanced or not checked.
Compounds:
- diphosphate (MNXM11; chebi:33019), HO7P2, charge -3, SMILES [H]OP(=O)([O-])OP(=O)([O-])[O-]
- preDMB A (MNXM1368245; seedM:cpd34607), C22H24NO4, charge -1, SMILES CCC(C)C=CC=CC=CC(=O)C1=C([O-])C(CC2=CC=C(O)C=C2)NC1=O
- AMP (MNXM728294; chebi:456215), C10H12N5O7P, charge -2, SMILES NC1=NC=NC2=C1N=CN2[C@@H]1O[C@H](COP(=O)([O-])[O-])[C@@H](O)[C@H]1O
- ACP (MNXM740696; seedM:cpd11493)
- a 10-methyl-3-oxo-4,6,8-dodecatrienoyl-[acp] (MNXM147684; metacycM:CPD-17135), C27H41N3O10PS*2, charge -1, SMILES [*]N[C@@H](COP(=O)([O-])OCC(C)(C)[C@@H](O)C(=O)NCCC(=O)NCCSC(=O)CC(=O)/C=C/C=C/C=C/C(C)CC)C([*])=O
- ATP (MNXM3; chebi:30616), C10H12N5O13P3, charge -4, SMILES NC1=NC=NC2=C1N=CN2[C@@H]1O[C@H](COP(=O)([O-])OP(=O)([O-])OP(=O)([O-])[O-])[C@@H](O)[C@H]1O
- L-tyrosine (MNXM76; chebi:58315), C9H11NO3, charge 0, SMILES [NH3+][C@@H](CC1=CC=C(O)C=C1)C(=O)[O-]

The same reaction in each source database:
- ModelSEED rxn43660: ATP + L-Tyrosine + CPD-17135 = PPi + AMP + 2 H+ + ACP + preDMB A
